alpha-Melanotropin
KEGG compound C02758
Also called: alpha-Melanocyte-stimulating hormone; alpha-Intermedin; alpha-MSH

[Properties]
- Sequence: Ac-Ser Tyr Ser Met Glu His Phe Arg Trp Gly Lys Pro Val-NH2
- Type: Peptide
- Organism: Homo sapiens

[Pathways]
- Hormone signaling (map04081)
- Neuroactive ligand signaling (map04082)

[Networks]
- Neuroactive ligand signaling (nt06544)

[Classification]
- Compounds with biological roles > Hormones and transmitters > Peptide hormones > Melanotropin
- Bioactive peptides > Pituitary hormones > Proopiomelanocortin-derived peptide

[Cross-references]
- CAS: 581-05-5
- PubChem: 5715
- NIKKAJI: J253.631E
